# delta-tocopherol lyase (decyclizing)
KEGG reaction R07503

Equation
2-Methyl-6-phytylquinol <=> delta-Tocopherol

Compounds
* delta-Tocopherol (C14151, C27H46O2)
* 2-Methyl-6-phytylquinol (C15882, C27H46O2)

Substrate-product pairs
* delta-Tocopherol / 2-Methyl-6-phytylquinol (RC01911)

Pathways
* Ubiquinone and other terpenoid-quinone biosynthesis (map00130)
* Metabolic pathways (map01100)
* Biosynthesis of secondary metabolites (map01110)
* Biosynthesis of cofactors (map01240)

Modules
* Tocopherol/tocotorienol biosynthesis, homogentisate + phytyl/geranylgeranyl-PP => tocopherol/tocotorienol (M00112)

Enzymes
* tocopherol cyclase (EC 5.5.1.24)

Orthologs
* tocopherol cyclase (VTE1, SXD1, K09834): Arabidopsis VTE1

Cross-references
* RHEA: 37990
